Organism: Homo sapiens
Category: Drug Action

## Compounds and other labels in the diagram
Diazoxide

Pathway: Diazoxide Drug Metabolism Action Pathway (PW145208)